Regulon: NtrC regulon
Organism: Marinobacter sp. ELB17
Source: RegPrecise 3
Regulator type: Transcription factor
Regulation mode: activator (repressor)
Size: 17 genes in 4 operons
Method: comparative genomics reconstruction; positions are relative to the first gene's start codon
Biological process: Nitrogen assimilation
Effector: Phosphorylated NtrB, signal histidine kinase
Regulator family: Fis
Regulator locus tag: MELB17_20036
Regulog: NtrC - Oceanospirillales/Alteromonadales

Regulated operons:
Operon urtA-urtB-urtC-urtD-urtE-ureD-ureA-ureB-ureC-ureE-ureF-ureG
  Site: TGCACCAACTGTGAGCA at -210 (score 4.3)
  urtA (MELB17_05409): Urea ABC transporter, substrate-binding component
  urtB (MELB17_05414): Urea ABC transporter, permease component 1
  urtC (MELB17_05419): Urea ABC transporter, permease component 2
  urtD (MELB17_05424): Urea ABC transporter, ATP-binding component 1
  urtE (MELB17_05429): Urea ABC transporter, ATP-binding component 2
  ureD (MELB17_05434): Urease accessory protein, UreD
  ureA (MELB17_05439): Urease, gamma subunit (EC 3.5.1.5)
  ureB (MELB17_05444): Urease, beta subunit (EC 3.5.1.5)
  ureC (MELB17_05449): Urease, alpha subunit (EC 3.5.1.5)
  ureE (MELB17_05454): Urease accessory protein, UreE
  ureF (MELB17_05459): Urease accessory protein, UreF
  ureG (MELB17_05464): Urease accessory protein, UreG
Operon ntrB-ntrC
  Site: AGCACTATTTTGGTGCC at -253 (score 5)
  ntrB (MELB17_20031): Nitrogen regulation protein NR(II) (EC 2.7.3.-)
  ntrC (MELB17_20036): Nitrogen regulation protein NR(I), Fis family
Operon glnA
  Site: CGCACAAATGTGGTGCA at -292 (score 5.2)
  glnA (MELB17_20021): Glutamine synthetase type I (EC 6.3.1.2)
Operon glnK-amtB
  Site: CGCGCTATTATGGTGCA at -208 (score 5.3)
  glnK (MELB17_20756): Nitrogen regulatory protein P-II
  amtB (MELB17_20761): Ammonium transporter
